# ENO3 deficiency
KEGG variant 2027v1, Homo sapiens
Type: Loss of function
Gene: ENO3  enolase 3

Variations:
* mutations; OmimVar: 131370

Networks:
* Glycogen metabolism (nt06017)

Diseases:
* Glycogen storage disease type XIII (H01953)

References:
* Comi GP et al. Beta-enolase deficiency, a new metabolic myopathy of distal glycolysis. Ann Neurol 50:202-7 (2001) PMID:11506403
